L-leucine biosynthesis in Alteromonas mediterranea (strain DSM 17117 / CIP 110805 / LMG 28347 / Deep ecotype)

Class: Amino-acid biosynthesis

Sub-pathway: L-leucine from 3-methyl-2-oxobutanoate
Step 2 of 4: 3-isopropylmalate dehydratase large subunit, gene leuC (MADE_1004695), UniProt B4RVU9, EC 4.2.1.33
  (2R,3S)-3-isopropylmalate = (2S)-2-isopropylmalate [RHEA:32287]
  Cofactors: [4Fe-4S] cluster
  Function: Catalyzes the isomerization between 2-isopropylmalate and 3-isopropylmalate, via the formation of 2-isopropylmaleate.
  Evidence for the pathway: by sequence model
